Compound: Myelin proteolipid O-palmitoylprotein
KEGG compound C04386
Also called: O-Palmitoyl-[myelin proteolipid]

Properties:
* Formula: C20H36N2O4R2

Reactions:
* Palmitoyl-CoA + Myelin proteolipid <=> CoA + Myelin proteolipid O-palmitoylprotein (R04022, EC 2.3.1.100)

Comment:
* Generic compound in reaction hierarchy

Cross-references:
* PubChem: 7027
